# MAB21L1
Organism: Homo sapiens
Identifier: Q13394
Protein name: Putative nucleotidyltransferase MAB21L1

Regulation collected from pathway and interaction resources:
1. PAX6 (Paired box protein Pax-6) activates MAB21L1 [SPIKE; PMID 12642482]
2. E2F4 (Transcription factor E2F4) regulates transcription of MAB21L1 [HTRIdb; PMID 17531812]

Intercellular roles and location: intracellular